Caption: The chemoreceptor signaling pathway in E. coli. Components and reactions in red promote counter clockwise (CCW) flagellar rotation; those in green promote clockwise (CW) flagellar rotation. Components in gray represent inactive forms. Solid lines represent enzymatic reactions; broken lines indicate binding interactions. CheA-derived phosphoryl groups are shown as blue spheres. Receptor modification sites are shown as white (unmethylated) and black (methylated) circles.
Paper: Bacterial chemoreceptors: high-performance signaling in networked arrays. Gerald L. Hazelbauer, et al. Trends Biochem Sci. ;33(1):9-19. PMC2890293, F1
Pathway figure: The chemoreceptor signaling pathway in E
